Androgen receptor antagonism leading to adverse effects in the male foetus (mammals)
Adverse outcome pathway 19, AOP-Wiki. Short name: AR antagonism leading to foetal feminisation

Abstract:
This adverse outcome pathway details the linkage between the antagonism of the androgen receptor (AR) leading to adverse effects in the male foetus. For a more detailed explanation of this pathway, with supporting references, please refer to the project report to the OECD [1]. The AR is involved in the mediation of various cellular processes including proliferation, differentiation and apoptosis in many tissues. The two main events regulated by AR mediated gene expression are urogenital tract differentiation during gestation and sexual changes during puberty. The AR can be activated by the binding of the endogenous androgens testosterone and its metabolite 5-alpha-dihydrotestosterone (DHT), which can activate gene expression at the transcription level. In mammals, virilisation of the external genitalia is driven by DHT while the differentiation of the Wolffian duct is driven by testosterone. Chemicals which bind to the AR may cause disruption by agonism, antagonism or by both mechanisms. Agonists will mimic the action of the endogenous androgens, whilst antagonists will block the receptor and prevent activation. Androgen receptor antagonists divide into steroid-like and non-steroidal compounds. Several classes or chemical categories are indicated by the data [2][3]. These include the steroidal class (cyproterone acetate), the flutamide/ “aryl amide” class which includes bicalutamide, linuron and hydantoin analogs (such as nilutamide, vinclozin), the quinoline analog class, and the phthalimide derivatives. The best characterised class are synthetic anilides for which the model compound is flutamide.
Flutamide exhibits potent anti-androgenic activity and in animals shows dose dependent decreases in the weight of accessory sex organs at doses of 1mg/kg and above. In utero exposure to flutamide in rats has been shown to cause feminisation of external genitalia, nipple retention and alteration of androgen-dependent testicular descent in male foetuses. A number of flutamide derivatives with in vitro binding data have demonstrated in vivo activity [4][5][6][7]. In vitro the relative binding affinity (RBA) to the AR can be measured using assays which compare the competitive binding versus a control compound such as DHT or a synthetic androgen (metribolone (R1881) or mibolerone). Although this assay can measure binding it cannot distinguish between agonists and antagonists [8][9]. Transcriptional activation in cells transfected with human AR can be used to identify agonism or antagonism with respect to that induced by a known concentration of DHT [10]. Short term in vivo studies may use the Hershberger assay or acute studies involving castrated rat models [11].

Events in order:
1. Molecular initiating event: Antagonism, Androgen receptor [molecular level]
2. Key event: Altered, Transcription of genes by the androgen receptor [tissue level]
3. Key event: Alteration, Wnt pathway [cellular level]
4. Key event: Feminisation or incomplete development, Primary and accessory male sex organs [organ level]
5. Adverse outcome: N/A, Impairment of reproductive capacity [individual level]

Causal links:
- Antagonism, Androgen receptor -> Alteration, Wnt pathway (adjacent)
- Antagonism, Androgen receptor -> Altered, Transcription of genes by the androgen receptor (adjacent)
- Altered, Transcription of genes by the androgen receptor -> Alteration, Wnt pathway (adjacent)
- Altered, Transcription of genes by the androgen receptor -> Feminisation or incomplete development, Primary and accessory male sex organs (adjacent)
- Alteration, Wnt pathway -> Feminisation or incomplete development, Primary and accessory male sex organs (adjacent)
- Feminisation or incomplete development, Primary and accessory male sex organs -> N/A, Impairment of reproductive capacity (adjacent)

Life stages: Foetal
Sex: Male

Evidence for chemical initiation (Antagonism, Androgen receptor):
A large number of drugs and chemicals have been shown to antagonise the AR using various AR reporter gene assays. The AR is specifically targeted in AR-sensitive cancers, for example the use of the anti-androgenic drug flutamide in treating prostate cancer (Alapi & Fischer, 2006). Flutamide has also been used in several rodent in vivo studies showing anti-androgenic effects (feminization of male offspring) evident by e.g. short anogenital distance (AGD) in males (Foster & Harris, 2005; Hass et al, 2007; Kita et al, 2016). QSAR models can predict AR antagonism for a wide range of chemicals, many of which have shown in vitro antagonistic potential (Vinggaard et al, 2008).

References:
- ↑ Project report: Developmental Toxicity Associated with the Androgen Receptor Antagonism Adverse Outcome Pathway. OECD QSAR Toolbox Report, Deliverable D6.5, 2011.
- ↑ Singh, S.M., Gauthier, S., Labrie, F., Current Medicinal Chemistry, 2000 (7) 211-247.
- ↑ Gao, W., Bohl, C.E., Dalton, J.T., Chemical Reviews, 2005 (105) 3352-3370.
- ↑ Morris, J.J., Hughes, L.R., Glen, A.T., Taylor, P. J., Journal of Medicinal Chemistry, 1991 (34) 447-455.
- ↑ Singh, S.M., Gauthier, S., Labrie, F., Current Medicinal Chemistry, 2000 (7) 211-247.
- ↑ Yin, D., He, Y., Perera, M.A., Hong, S.S., Marhefka, C., Stourman, N., Kirkovsky, L., Miller, D.D., Dalton, J.T., Molecular Pharmacology, 2003 (63) 211-223.
- ↑ Gao, W., Bohl, C.E., Dalton, J.T., Chemical Reviews, 2005 (105) 3352-3370.
- ↑ Singh, S.M., Gauthier, S., Labrie, F., Current Medicinal Chemistry, 2000 (7) 211-247.
- ↑ Yin, D., He, Y., Perera, M.A., Hong, S.S., Marhefka, C., Stourman, N., Kirkovsky, L., Miller, D.D., Dalton, J.T., Molecular Pharmacology, 2003 (63) 211-223.
- ↑ Yin, D., He, Y., Perera, M.A., Hong, S.S., Marhefka, C., Stourman, N., Kirkovsky, L., Miller, D.D., Dalton, J.T., Molecular Pharmacology, 2003 (63) 211-223.
- ↑ Lambright, C., Ostby, J., Bobseine, K., Wilson, V., Hotchkiss, A.K., Mann, P.C., Gray, L.E., Toxicological Sciences, 2000 (56) 389-399.